Pathway figure: Myocilin signaling in cell migration
Paper: Myocilin, a Glaucoma-Associated Protein, Promotes Cell Migration through Activation of Integrin-Focal Adhesion Kinase-Serine/Threonine Kinase Signaling Pathway. Heung Sun Kwon, et al. J Cell Physiol. ;226(12):3392-3402. PMC3995168, F7

Caption: Schematic diagram of myocilin signaling in cell migration. Binding of myocilin or Wnt to frizzled receptors may enhance the association of Dvl with APC leading to the activation of FAK and its accumulation at the leading edge. Downstream targets of activated FAK include PI3K lipid kinase and Akt serine/threonine kinase. Inhibition of these kinases reduced cell migration. Myocilin proteolytic fragments also stimulate cell migration through the same mechanism.
